MNXR204785: reaction in the MetaNetX namespace

Reaction: (4Z,7Z,10Z,13Z,16Z)-docosapentaenoyl-CoA (MNXM1106061) + O2 (MNXM735438) = 2,4,7,10,13,16-docosahexenoylcoa (MNXM1560604) + H2O2 (MNXM732620)
Mass and charge balanced.

The same reaction in each source database:
- VMH FAOXC225C226x: O2 + docosa-4,7,10,13,16-pentaenoyl coenzyme A => Hydrogen peroxide + 2,4,7,10,13,16-docosahexenoylcoa
